iG2583_1286: Aromatic Acid Breakdown
Organism: Escherichia coli O55:H7 str. CB9615
1 reaction and 4 genes.

1. Phenylacetic acid transport via outer membrane porin
   Phenylacetic acid [extracellular space] <=> Phenylacetic acid [periplasm]
   Genes: phoE [G2583_0277] or ompF [G2583_1164] or ompN [G2583_1752] or ompC [G2583_2756]
   MetaNetX MNXR102320